Tetrahydrofolate interconversion in Synechococcus sp. (strain WH7803)

Class: One-carbon metabolism

Member: Bifunctional protein FolD, gene folD (SynWH7803_1570), UniProt A5GM31, EC 1.5.1.5, 3.5.4.9
  (6R)-5,10-methylene-5,6,7,8-tetrahydrofolate + NADP(+) = (6R)-5,10-methenyltetrahydrofolate + NADPH [RHEA:22812]
  (6R)-5,10-methenyltetrahydrofolate + H2O = (6R)-10-formyltetrahydrofolate + H(+) [RHEA:23700]
  Function: Catalyzes the oxidation of 5,10-methylenetetrahydrofolate to 5,10-methenyltetrahydrofolate and then the hydrolysis of 5,10-methenyltetrahydrofolate to 10-formyltetrahydrofolate.
  Evidence for the pathway: by sequence model
Member: Serine hydroxymethyltransferase, gene glyA (SynWH7803_0303), UniProt A5GIG4, EC 2.1.2.1
  (6R)-5,10-methylene-5,6,7,8-tetrahydrofolate + glycine + H2O = (6S)-5,6,7,8-tetrahydrofolate + L-serine [RHEA:15481]
  Cofactors: pyridoxal 5'-phosphate
  Location: Cytoplasm
  Function: Catalyzes the reversible interconversion of serine and glycine with tetrahydrofolate (THF) serving as the one-carbon carrier. This reaction serves as the major source of one-carbon groups required for the biosynthesis of purines, thymidylate, methionine, and other important biomolecules. Also exhibits THF-independent aldolase activity toward beta-hydroxyamino acids, producing glycine and aldehydes, via a retro-aldol mechanism.
  Evidence for the pathway: by sequence model
